microRNA: hsa-miR-548b-3p
Species: Homo sapiens
Database: DIANA-TarBase

Experimentally supported targets (46):
KIF1A, UBXN2B, CCNL2, SDC4, YME1L1, VPS53, ZNF292, TLR1, MYCBP2, CHPF2, GPBP1L1, PAG1, HNRNPA3, PDE8B, BAIAP2, PSMD7, LPP, SYNCRIP, DMXL2, UQCC3, ARL8A, SLC9D1, NUDT16, RAB3GAP2, SLC26A2,
ZDHHC5, NBR1, CYFIP1, SEC62, PRDM2, SYT17, GATAD2B, SLMAP, NUP98, FOSB, DYNC1H1, TXNIP, JAZF1, MYH10, SLC2A3, RNF152, GMFB, SFXN2, CREB3L2, GNA13, NOTCH2
